GJC3
Organism: Homo sapiens
Protein name: Gap junction gamma-3 protein

Ligands in cell-cell communication lists:
1. Calcium: listed by MEBOCOST; metabolite channel
2. GJC3 (Gap junction gamma-3 protein): listed by NeuronChatDB; Gap junction protein
3. Octanol: listed by MetaLinksDB; metabolite inhibition